Pathway figure: Metabolic Engineering of Saccharomyces cerevisiae for Rosmarinic Acid Production
Paper: Metabolic Engineering of Saccharomyces cerevisiae for Rosmarinic Acid Production. Mahsa Babaei, et al. ACS Synth Biol. 2020 Aug 21;9(8):1978-1988. PMC8961883, F2

Caption: Engineered route for rosmarinic acid (RA) production in S. cerevisiae. Native genes are indicated in black, overexpressed yeast genes in green, overexpressed heterologous genes in purple, and deleted genes in red. The arrows in orange show the chimeric pathway, and the arrows in blue are for plant pathway. The aromatic amino acids are shown in hexagons: E4P, erythrose-4-phosphate; PEP, phosphoenolpyruvate; DAHP, 3-deoxy-d-arabino-heptulosonate-7-phosphate; EP3P, 5-enolpyruvylshikimate-3-phosphate; CHA, chorismate; L-TRP, L-tryptophan; PPA, prephenate; PPY, phenylpyruvate; L-PHE, L-phenylalanine; 4-HPP, 4-hydroxyphenylpyruvate; L-TYR, L-tyrosine; 4-HPL, 4-hydroxyphenyllactate; pCA, p-coumaric acid; CA, caffeic acid; 4C-CoA, 4-coumaroyl-coA; 4C-4′HPL, 4-coumaroyl-4′-hydroxyphenyllactic acid; Ca-CoA, caffeoyl-coA; 3,4-DHPL, 3,4-dihydroxyphenyllactate; RA, rosmarinic acid.
